Complex: CRL4-DCAF17 E3 ubiquitin ligase complex, CUL4A variant
Organism: Homo sapiens
Complex Portal accession: CPX-2415
Also called: (CRL4)DCAF17 complex
Assembly: Heterotetramer

E3 ubiquitin ligase which catalyzes the transfer of ubiquitin from an E2 enzyme to a substrate bound to a substrate receptor DCAF17. The complex is potentially active in regulating spermatogenesis.

Properties: The cullin protein (CUL4A/B) acts as an assembly factor that provides a scaffold for assembly of a RING box-domain protein (RBX1), the adaptor protein (DDB1) and a substrate receptor known as a DCAFs (DDB1 and Cullin4-Associated Factor) recruited by DDB1 which in turn recognize specific substrate proteins for ubiquitination. DDB1 uses one of its three beta-propeller domains to anchor to the N-terminal region of CUL4 whilst the other two form an interwoven double-propeller U-shaped fold which provide a binding surface for DCAF proteins.

Gene Ontology: Cul4A-RING E3 ubiquitin ligase complex (GO:0031464); ubiquitin binding (GO:0043130); ubiquitin protein ligase activity (GO:0061630); spermatogenesis (GO:0007283)

Components:
1. RBX1 (E3 ubiquitin-protein ligase RBX1, UniProt P62877), 1 copy
2. CUL4A (Cullin-4A, UniProt Q13619), 1 copy
3. DDB1 (DNA damage-binding protein 1, UniProt Q16531), 1 copy
4. DCAF17 (DDB1- and CUL4-associated factor 17, UniProt Q5H9S7), 1 copy

EC: 2.3.2.27
Evidence: biological system reconstruction evidence based on inference from background scientific knowledge used in manual assertion (ECO:0005547)
References: PMID 16949367, PMID 29907856